The hypothesis that lactate promotes PASMC proliferation by disrupting the immune microenvironment via histone lactylation modification
Role of histone lactylation interference RNA m6A modification and immune microenvironment homeostasis in pulmonary arterial hypertension. Shuai-shuai Zhao, et al. Front Cell Dev Biol. 2023;11(6):1268646. PMC10522917, F5

Schematic of the hypothesis that lactate promotes PASMC proliferation by disrupting the immune microenvironment via histone lactylation modification. Glycolysis and the TCA cycle are the major metabolic processes of glucose in the body. When oxygen is adequate, cells produce energy primarily through the TCA cycle. However, in hypoxia, glucose is metabolized by glycolysis to produce large amounts of lactate. Lactate is transported via MCT1 to CD4+ T cells, which then promote the differentiation of Th17 cells and the expansion of Treg cells. At the same time, the increase in lactate promotes the secretion of IFN-γ, IL-2 and TNF-α by immune cells, which promotes PASMC proliferation by activating downstream signalling pathways. In addition, lactate promotes the release of IL-1 through histone lactylation modification of M1 macrophages, thereby promoting the proliferation of PASMC.
